Himachalol
KEGG compound C09682

[Properties]
* Formula: C15H26O
* Exact mass: 222.1984
* Mol weight: 222.37

[Classification]
* Lipids > PR  Prenol lipids > PR01 Isoprenoids > PR0103 C15 isoprenoids (sesquiterpenes) > PR010348 Lippifoliane and himachalane sesquiterpenoids
* Phytochemical compounds > Terpenoids > Sesquiterpenoids (C15) > Others

[Cross-references]
* CAS: 1891-45-8
* PubChem: 11872
* LIPIDMAPS: LMPR0103480003
* KNApSAcK: C00003145
* NIKKAJI: J21.228H
